CCNY (Homo sapiens): relations recorded in Comparative Toxicogenomics Database
Pathway Commons computed the links between genes from records about chemicals. Many just mean that two genes share a chemical or a treatment in the cited papers.

CCNY has its expression controlled by NOG [PMID 27188386].
CCNY is affected by (-)-epigallocatechin 3-gallate [PMID 22079256]; 2,3,7,8-tetrachlorodibenzodioxine [PMID 22298810]; Aflatoxin B2 alpha [PMID 30157460]; FR900359 [PMID 37730182]; Salinomycin [PMID 19682730]; acrolein [PMID 32699268]; aflatoxin B1 [PMID 30157460]; all-trans-retinoic acid [PMID 33167477]; alpha-pinene [PMID 32699268]; aristolochic acid A [PMID 33212167]; benzo[a]pyrene [PMID 20064835, 20106945, 21632981]; benzo[e]pyrene [PMID 30157460]; bis(2-ethylhexyl) phthalate [PMID 31163220]; bisphenol A [PMID 31601247]; caffeine [PMID 35688186]; carbamazepine [PMID 25979313]; cisplatin [PMID 19561079]; cobalt dichloride [PMID 19320972]; dioxygen [PMID 26516004]; dorsomorphin [PMID 27188386]; doxorubicin [PMID 29803840]; ethanol [PMID 29432896]; fulvestrant [PMID 31601247]; hydrogen peroxide [PMID 21179406]; ivermectin [PMID 32959892].
CCNY is affected by methapyrilene [PMID 30157460]; methyl methanesulfonate [PMID 23649840]; ozone [PMID 32699268]; potassium chromate [PMID 22079256]; testosterone [PMID 33359661]; valproic acid [PMID 23179753, 25979313, 26272509, 27188386]; volatile organic compound [PMID 32699268].